Subunit: IGLC6
Organism: Homo sapiens

Complexes listed under this subunit:
IgD - Ig lambda 6 immunoglobulin complex, constant regions: IGHD x2, IGLC6 x2 [ComplexPortal; PMID 14755292, 20176268]
IgA2 - Ig lambda 6 immunoglobulin complex, constant regions: IGHA2 x2, IGLC6 x2 [ComplexPortal; PMID 14755292, 20176268]
IgG2 - Ig lambda 6 immunoglobulin complex, constant regions: IGHG2 x2, IGLC6 x2 [ComplexPortal; PMID 14755292, 20176268]
IgG4 - Ig lambda 6 immunoglobulin complex, constant regions: IGHG4 x2, IGLC6 x2 [ComplexPortal; PMID 14755292, 20176268]
IgG3 - Ig lambda 6 immunoglobulin complex, constant regions: IGHG3 x2, IGLC6 x2 [ComplexPortal; PMID 14755292, 20176268]